Possible Homo sapiens genes, matched automatically to the figure's text: PROC, CXCR2, CD74, CD44, MIF, TNF, CYTL1, CD163, CXCL12, GDF10, UCMA

Caption: Cellular heterogeneity between OA patients and non-OA controls. (A) The cell fraction difference between patients with OA and non-OA controls. (B) The MIF expressed by other chondrocytes interacts with the CD74-CXCR2/4-CD44 complex expressed by InfCs and activates the MAPK signalling pathway, which increases the expression of the activator protein 1 (AP-1) transcription factor and further promotes the transcription of pro-inflammatory cytokines. (C) An integrative analysis of scRNA-seq data and bulk RNA-seq data demonstrates two major subtypes of patients with OA are stratified by preFC, resulting in an inflammatory-related subtype and a non-inflammatory-related subtype of OA. (D) An integrative analysis of scRNA-seq data and GWAS summary data shows that HTC is the key chondrocyte population that drives the susceptibility to the pathogenesis of OA. Reproduced from Fan Y et al. (2024) with permission from Annals of the Rheumatic Diseases.[15]
Paper: From cells to clinic: Single-cell transcriptomics shaping the future of orthopedics. Qiuyuan Wang, et al. J Orthop Translat. 2025 Jul;53(NA). PMC12158553, F1
Pathway figure: Cellular heterogeneity between OA patients and non-OA controls
